mTORC1 signaling pathway
Cellular adaptation to nutrient deprivation: crosstalk between the mTORC1 and eIF2α signaling pathways and implications for autophagy. Jordan C Wengrod, et al. Cell Cycle. 2015 Aug 18;14(16):2571-2577. PMC4614032, F1

mTORC1 signaling pathway. mTORC1 is a serine/theronine kinase complex that receives information regarding the nutrient status of the cell and orchestrates a pro-survival response to the conditions in the tumor microenvironment. In response to low glucose levels, intracellular AMP concentrations increase, leading to the activation of AMPK, which negatively regulates mTORC1 through activation of the TSC complex. In response to amino acid deprivation, the Rag-GTPases are unable to associate with mTORC1, preventing its activation. mTORC1 inhibition limits cellular energy use by regulating cell size and proliferation through S6K and 4EBP1, respectively. Additionally, mTORC1 inhibition induces autophagy to produce an alternative energy source.

Automatic matches of the figure's words to Homo sapiens gene names (unchecked): TSC2, TSC1, RHEB
